Ivermectin
Pediculus humanus corporis, Comparative Toxicogenomics Database, MeSH D007559

Ivermectin results in increased expression of mRNA:
- ABCC4 (PMID 21895817)

Interactions in context:
- ABCC4 protein results in decreased susceptibility to Ivermectin (PMID 21895817)
